Organism: Alternaria cinerariae

Member: Polyketide synthase-related protein Dhc1, gene Dhc1, UniProt A0A0N7D483, EC 2.3.1.-
  Function: Polyketide synthase-related protein; part of the gene cluster that mediates the biosynthesis of 10,11-dehydrocurvularin, a prevalent fungal phytotoxin with heat shock response and immune-modulatory activities (PubMed:26493380). The highly reducing polyketide synthase Dhc3 is responsible for biosynthesis up to the tetraketide stage (PubMed:26493380). The non-reducing polyketide synthase Dhc5 then conducts four additional chain extension cycles, producing the unreduced part of the nascent octaketide from C-1 to C-8 in 10,11-dehydrocurvularin (PubMed:26493380). The role of Dhc1 in 10,11-dehydrocurvularin biosynthesis has not been identified yet (PubMed:26493380).
  Evidence for the pathway: curator inference (PMID:26493380)
Member: Highly reducing polyketide synthase Dhc3, gene Dhc3, UniProt A0A0N7D4P6, EC 2.3.1.-
  Function: Highly reducing polyketide synthase; part of the gene cluster that mediates the biosynthesis of 10,11-dehydrocurvularin, a prevalent fungal phytotoxin with heat shock response and immune-modulatory activities (PubMed:26493380). The highly reducing polyketide synthase Dhc3 is responsible for biosynthesis up to the tetraketide stage (PubMed:26493380). The non-reducing polyketide synthase Dhc5 then conducts four additional chain extension cycles, producing the unreduced part of the nascent octaketide from C-1 to C-8 in 10,11-dehydrocurvularin (PubMed:26493380).
  Evidence for the pathway: curator inference (PMID:26493380)
Member: Non-reducing polyketide synthase Dhc5, gene Dhc5, UniProt A0A0N7D745, EC 2.3.1.-
  Function: Highly reducing polyketide synthase; part of the gene cluster that mediates the biosynthesis of 10,11-dehydrocurvularin, a prevalent fungal phytotoxin with heat shock response and immune-modulatory activities (PubMed:26493380). The highly reducing polyketide synthase Dhc3 is responsible for biosynthesis up to the tetraketide stage (PubMed:26493380). The non-reducing polyketide synthase Dhc5 then conducts four additional chain extension cycles, producing the unreduced part of the nascent octaketide from C-1 to C-8 in 10,11-dehydrocurvularin (PubMed:26493380).
  Evidence for the pathway: curator inference (PMID:26493380)

Pathway: Mycotoxin biosynthesis in Alternaria cinerariae.
